A drug

## Properties
* Formula: C17H25N3O2S
* Exact mass: 335.1667
* Mol weight: 335.47

## Efficacy
* Antimigraine, Serotonin receptor agonist

## Targets
* HTR1B
* HTR1D

## Pathways of the targets
* Neuroactive ligand-receptor interaction (hsa04080)
* Serotonergic synapse (hsa04726)

## Metabolism
* Enzyme: MAOA, CYP3A4, CYP2D6; FMO3

## Class
* Analgesic
* DG01484  5-HT1B-receptor agonist
* DG01485  5-HT1D-receptor agonist
* DG01518  5-HT1B/1D-receptor agonist
* DG01943  Triptan
* Metabolizing enzyme substrate
* DG01644  CYP2D6 substrate
* DG01633  CYP3A/CYP3A4 substrate
* DG02913  CYP3A4 substrate
* DG03306  FMO substrate
* DG02950  FMO3 substrate
* DG02917  MAO substrate
* DG03178  MAOA substrate

This drug is Almotriptan (USAN).
KEGG drug D02824

## Classification
* Anatomical Therapeutic Chemical (ATC) classification > N NERVOUS SYSTEM > N02 ANALGESICS > N02C ANTIMIGRAINE PREPARATIONS > N02CC Selective serotonin (5HT1) agonists > N02CC05 Almotriptan
* Drug groups > Analgesic > DG01484  5-HT1B-receptor agonist > DG00839  Almotriptan
* Drug groups > Analgesic > DG01485  5-HT1D-receptor agonist > DG00839  Almotriptan
* Drug groups > Analgesic > DG01518  5-HT1B/1D-receptor agonist > DG00839  Almotriptan
* Drug groups > Analgesic > DG01943  Triptan > DG00839  Almotriptan
* Drug groups > Metabolizing enzyme substrate > DG01644  CYP2D6 substrate > DG00839  Almotriptan
* Drug groups > Metabolizing enzyme substrate > DG01633  CYP3A/CYP3A4 substrate > DG02913  CYP3A4 substrate > DG00839  Almotriptan
* Drug groups > Metabolizing enzyme substrate > DG03306  FMO substrate > DG02950  FMO3 substrate > DG00839  Almotriptan
* Drug groups > Metabolizing enzyme substrate > DG02917  MAO substrate > DG03178  MAOA substrate > DG00839  Almotriptan
* Target-based classification of drugs > G Protein-coupled receptors > Rhodopsin family > Serotonin > HTR1B
* Target-based classification of drugs > G Protein-coupled receptors > Rhodopsin family > Serotonin > HTR1D
* Drug metabolizing enzymes and transporters [br08309.html] > Drug metabolizing enzymes

## Comment
* Sumatriptan derivative
* ATC code: N02CC05
* Chemical structure group: DG00839
* Product (DG00839): D02825<US>

## Cross-references
* CAS: 154323-57-6
* PubChem: 17396981
* ChEBI: 520985
* LigandBox: D02824
